ellipticine
Rattus norvegicus, Comparative Toxicogenomics Database, MeSH C034192

Ellipticine results in increased activity of protein:
- Cyp1a1 (PMID 18493746)

Interactions in context:
- ellipticine inhibits the reaction [Tetrachlorodibenzodioxin results in increased activity of CYP1A1 protein] (PMID 18493746)
- [ellipticine results in decreased activity of CYP1A1 protein] inhibits the reaction [Tetrachlorodibenzodioxin results in increased abundance of Reactive Oxygen Species] (PMID 17973980)
- ellipticine inhibits the reaction [Tetrachlorodibenzodioxin results in increased activity of CYP1A2 protein] (PMID 18493746)
